Pathway figure: Targeting Wnt/Beta-Catenin Signaling Exacerbates Ferroptosis and Increases the Efficacy of Melanoma Immunotherapy via the Regulation of MITF
Paper: Targeting Wnt/β-Catenin Signaling Exacerbates Ferroptosis and Increases the Efficacy of Melanoma Immunotherapy via the Regulation of MITF. Hao Wang, et al. Cells. 2022 Nov;11(22):3580. PMC9688625, F7
Possible Homo sapiens genes, matched automatically to the figure's text: CTNNB1, MITF, IFNG, GPX4
Possible Mus musculus genes, matched automatically to the figure's text: Ctnnb1, Mitf, Scd1, Ifng, Gpx4

Caption: A proposed model of the function of the Wnt/β-catenin-MITF pathway in ferroptosis in melanoma. The activation of Wnt/β-catenin signaling can promote the transcription of MITF, leading to the upregulation of downstream PGC1α and SCD1, so that the generation of lipid peroxidation is prominently suppressed and ultimately ferroptosis is inhibited. Wnt/β-catenin signaling deficiency exacerbates ferroptosis in melanoma via the regulation of MITF. This figure was produced by Figdraw.
